Pathway figure: Alismatis Rhizoma methanolic extract—Effects on metabolic syndrome and mechanisms of triterpenoids using a metabolomic and lipidomic approach
Paper: Alismatis Rhizoma methanolic extract—Effects on metabolic syndrome and mechanisms of triterpenoids using a metabolomic and lipidomic approach. Li Jia, et al. Front Pharmacol. 2022;13:983428. PMC9500195, F6

Caption: The analysis of metabolic pathway of Alismatis Rhizoma extract in intervention of high fructose-induced metabolic syndrome in mice. (The red font represented the detected differential metabolites, the solid arrow represented one-step production, and the dotted arrow represented multiple-step production.).
